acyl-CoA:phytol O-acyltransferase
KEGG reaction R13298

Equation
Acyl-CoA + Phytol <=> Fatty acid phytyl ester + CoA

Compounds
- CoA (C00010, C21H36N7O16P3S)
- Acyl-CoA (C00040, C22H35N7O17P3SR)
- Phytol (C01389, C20H40O)
- Fatty acid phytyl ester (C22900)

Enzymes
- phytol O-acyltransferase (EC 2.3.1.314)
